A compound

Properties
Formula: C10H18N4O5
Exact mass: 274.1277
Mol weight: 274.27

Reactions
Succinyl-CoA + L-Arginine <=> CoA + this compound (R00832, EC 2.3.1.109)
this compound + 2 H2O <=> N2-Succinyl-L-ornithine + CO2 + 2 Ammonia (R04189, EC 3.5.3.23)

Pathways
Arginine and proline metabolism (map00330)
Metabolic pathways (map01100)

Modules
Arginine succinyltransferase pathway, arginine => glutamate (M00879)

The compound described above: N2-Succinyl-L-arginine
KEGG compound C03296
Also called: (2S)-2-(3-Carboxypropanoylamino)-5-(diaminomethylideneamino)pentanoic acid

Cross-references
PubChem: 6152
ChEBI: 17705
PDB-CCD: SUG[PDBj]
J-GLOBAL: J2.741.529F
